Pyridoxal 5'-phosphate biosynthesis in Francisella tularensis subsp. tularensis (strain SCHU S4 / Schu 4)

Class: Cofactor biosynthesis

Member: Pyridoxal 5'-phosphate synthase subunit PdxS, gene pdxS (FTT_0511), UniProt Q5NHE6, EC 4.3.3.6
  aldehydo-D-ribose 5-phosphate + D-glyceraldehyde 3-phosphate + L-glutamine = pyridoxal 5'-phosphate + L-glutamate + phosphate + 3 H2O + H(+) [RHEA:31507]
  Evidence for the pathway: by sequence model
Member: Pyridoxal 5'-phosphate synthase subunit PdxT, gene pdxT (FTT_0512), UniProt Q5NHE5, EC 4.3.3.6, 3.5.1.2
  aldehydo-D-ribose 5-phosphate + D-glyceraldehyde 3-phosphate + L-glutamine = pyridoxal 5'-phosphate + L-glutamate + phosphate + 3 H2O + H(+) [RHEA:31507]
  L-glutamine + H2O = L-glutamate + NH4(+) [RHEA:15889]
  Function: Catalyzes the hydrolysis of glutamine to glutamate and ammonia as part of the biosynthesis of pyridoxal 5'-phosphate. The resulting ammonia molecule is channeled to the active site of PdxS.
  Evidence for the pathway: by sequence model
